Curated chemical-gene interactions, Comparative Toxicogenomics Database
Organism: Homo sapiens

The compound results in increased expression of mRNA:
- ABCB1, CYP2B6, CYP3A4, NR1I2 (PMID 30071242)

Interactions in context:
- NR1I2 protein affects the reaction [the compound results in increased expression of CYP3A4 mRNA] (PMID 30071242)
- the compound inhibits the reaction [Rifampin results in increased expression of NR1I2 mRNA] (PMID 30071242)

Compound: Clove Oil (MeSH D045783)
